Reaction: NADH + H(+) + resorcinol + O2 = benzene-1,2,4-triol + NAD(+) + H2O
Mass and charge balanced.

The same reaction in each source database:
- KEGG: Resorcinol + NADH + H+ + Oxygen <=> Benzene-1,2,4-triol + NAD+ + H2O
- MetaCyc: resorcinol + NADH + dioxygen + H+ => hydroxyquinol + NAD+ + H2O
- Rhea: resorcinol + NADH + O2 + H(+) = benzene-1,2,4-triol + NAD(+) + H2O
- ModelSEED: NADH + O2 + H+ + Resorcin = H2O + NAD + Hydroxyquinol

Names: resorcinol,NADH:oxygen oxidoreductase (4-hydroxylating); R307-RXN.c; resorcinol 4-hydroxylase (NADH)
EC numbers: 1.14.13.-; 1.14.13.220 (resorcinol 4-hydroxylase (NADH))
Source identifiers: KEGG R11347, MetaCyc RXN-17558, Rhea 49684, ModelSEED rxn20708
MetaNetX MNXR114644
